mmu-miR-134-5p
Mus musculus, miRTarBase

Content: experimentally tested microRNA to target interactions; genes are those of the organism named

Repressed targets with strong evidence (11):
- Nanog (Nanog homeobox): Luciferase reporter assay, Western blot (site GAGGGCGUCAGAUCUUGUUACG, GAGGACGUGUUAACUAGUUUCC); PMID 17916804
- Pum2 (pumilio RNA-binding family member 2): Immunohistochemistry, Luciferase reporter assay, Western blot; PMID 20126250
- Sox2 (SRY (sex determining region Y)-box 2): qRT-PCR, Luciferase reporter assay, Western blot (site ACAACTCCATGACCAGCTCGCA); PMID 18806776
- Fadd (Fas associated via death domain): Luciferase reporter assay, Western blot (site AACUGUCCUGUGGCAAGUCACA); PMID 17916804
- Gnao1 (guanine nucleotide binding protein, alpha O): Luciferase reporter assay, Western blot (site UAUUUACUGAAGACCAGUCACA); PMID 17916804
- Cd86 (CD86 antigen): Luciferase reporter assay; PMID 26485753
- Dcx (doublecortin): Luciferase reporter assay, qRT-PCR, Western blot (site ACCCCTGTTCAGTCACA); PMID 21228099
- Limk1 (LIM domain kinase 1): Immunohistochemistry, Luciferase reporter assay, Western blot; PMID 20126250
- Creb1 (cAMP responsive element binding protein 1): Immunoblot, Immunohistochemistry, Microarray, qRT-PCR, ChIP-seq, Luciferase reporter assay, Western blot (site CAGUCAC, GUUACCAGUCACUUA); Immunoblot, Immunohistochemistry, Microarray, qRT-PCR, ChIP-seq, Luciferase reporter assay, Western blot, Other; PMID 20622856, 20622149, 25885182
- Chrdl1 (chordin-like 1): Luciferase reporter assay, qRT-PCR, Western blot (site CACTGTTTTAGAAAAAGTCACA); PMID 21228099
- Nr5a2 (nuclear receptor subfamily 5, group A, member 2): Luciferase reporter assay, Western blot (site UGCUGAAUGUCAAAUAGUCACA); PMID 17916804

Weak evidence from HITS-CLIP, PMID 21258322 (1):
- Snai2 (snail family zinc finger 2)

Weak evidence from HITS-CLIP, PMID 23142080 (3):
- Cmtm3 (CKLF-like MARVEL transmembrane domain containing 3)
- Cysltr1 (cysteinyl leukotriene receptor 1)
- Prkd3 (protein kinase D3)

Weak evidence from HITS-CLIP, PMID 23597149 (6):
- Prrc2b (proline-rich coiled-coil 2B)
- Runx1t1 (RUNX1 translocation partner 1)
- Ccdc91 (coiled-coil domain containing 91)
- Shc4 (SHC (Src homology 2 domain containing) family, member 4)
- Trpm3 (transient receptor potential cation channel, subfamily M, member 3)
- Tmem167 (transmembrane protein 167)

Weak evidence from HITS-CLIP, PMID 25083871 (3):
Evi2b, Lrtm2, Ehbp1l1
